MNXR194607: reaction in the MetaNetX namespace

Reaction: UDP (MNXM1102128) + quillaic acid 28-beta-D-glucoside (MNXM1128595) = UDP-alpha-D-glucose (MNXM1364019) + quillate (MNXM95686)
Mass and charge balanced.
Compounds:
- UDP (MNXM1102128; chebi:58223), C9H11N2O12P2, charge -3, SMILES O=C1C=CN([C@@H]2O[C@H](COP(=O)([O-])OP(=O)([O-])[O-])[C@@H](O)[C@H]2O)C(=O)N1
- quillaic acid 28-beta-D-glucoside (MNXM1128595; chebi:167137), C36H56O10, charge 0, SMILES CC1(C)CC[C@]2(C(=O)O[C@@H]3O[C@H](CO)[C@@H](O)[C@H](O)[C@H]3O)[C@H](O)C[C@]3(C)C(=CC[C@@H]4[C@@]5(C)CC[C@H](O)[C@@](C)(C=O)[C@@H]5CC[C@]43C)[C@@H]2C1
- UDP-alpha-D-glucose (MNXM1364019; chebi:58885), C15H22N2O17P2, charge -2, SMILES O=C1C=CN([C@@H]2O[C@H](COP(=O)([O-])OP(=O)([O-])O[C@H]3O[C@H](CO)[C@@H](O)[C@H](O)[C@H]3O)[C@@H](O)[C@H]2O)C(=O)N1
- quillate (MNXM95686; chebi:167136), C30H45O5, charge -1, SMILES CC1(C)CC[C@]2(C(=O)[O-])[C@H](O)C[C@]3(C)C(=CC[C@@H]4[C@@]5(C)CC[C@H](O)[C@@](C)(C=O)[C@@H]5CC[C@]43C)[C@@H]2C1

The same reaction in each source database:
- Rhea 66488: quillate + UDP-alpha-D-glucose = quillaic acid 28-beta-D-glucoside + UDP
